A human disease entry

## Genes
  REN (renin)
  AGT (angiotensinogen)
  ACE (angiotensin I converting enzyme)
  AGTR1 (angiotensin II receptor type 1)

## Pathways
  Renin-angiotensin system (hsa04614)
  Renin secretion (hsa04924)

## Networks
  Renin-angiotensin-aldosterone signaling (nt06316)

Name of this disease: Renal tubular dysgenesis
KEGG disease H00575
Category: Congenital malformation

Autosomal recessive renal tubular dysgenesis (RTD) is a rare lethal disorder characterized by the absence or incomplete differentiation of proximal tubules. Patients present persistent fetal anuria leading to oligohydramnios sequence. Homozygous or compound heterozygous mutations in the genes encoding renin, angiotensinogen, angiotensin converting enzyme or angiotensin II receptor type 1 may cause RTD. These genes are renin-angiotensin system components which regulate renal growth during embryogenesis.

## Classification
  Human diseases in ICD-11 classification > 20 Developmental anomalies > Structural developmental anomalies primarily affecting one body system > Structural developmental anomalies of the urinary system > LB30  Structural developmental anomalies of kidneys
  Pathway-based classification of diseases > Endocrine system > nt06316  Renin-angiotensin-aldosterone signaling

## Cross-references
  ICD-11: LB30.3
  MeSH: C537048
  OMIM: 267430

## References
  Benoit G et al. Hereditary kidney diseases: highlighting the importance of classical Mendelian phenotypes. Ann N Y Acad Sci 1214:83-98 (2010) PMID:20969579 [description, gene]
  Gubler MC and Antignac C. Renin-angiotensin system in kidney development: renal tubular dysgenesis. Kidney Int 77:400-6 (2010) PMID:19924102 [description, gene]
  Gribouval O et al. Mutations in genes in the renin-angiotensin system are associated with autosomal recessive renal tubular dysgenesis. Nat Genet 37:964-8 (2005) PMID:16116425 [gene]
  Tufro-McReddie A et al. Angiotensin II type 1 receptor: role in renal growth and gene expression during normal development. Am J Physiol 266:F911-8 (1994) PMID:8023970
